Organism: Homo sapiens
Cofactors: Fe2+
EC: 3.1.1.64

Function:
Plays important roles in the production of 11-cis retinal and in visual pigment regeneration. The soluble form binds vitamin A (all-trans-retinol), making it available for LRAT processing to all-trans-retinyl ester. The membrane form, palmitoylated by LRAT, binds all-trans-retinyl esters, making them available for IMH (isomerohydrolase) processing to all-cis-retinol. The soluble form is regenerated by transferring its palmitoyl groups onto 11-cis-retinol, a reaction catalyzed by LRAT. The enzymatic activity is linearly dependent of the expression levels and membrane association.

Reactions catalysed:
α-D-Glucose + Water => 11-cis-Retinol + Fatty Acid
Retinyl ester + Water => 11-cis-Retinol + Fatty Acid

Enzyme or complex: Retinoid isomerohydrolase (RPE65, UniProt Q16518)